Automatic matches of the figure's words to Homo sapiens gene names (unchecked): CXCR4, CD4, BAX, BCL2, APAF1, FAS

Caption: Apoptosis Signalling in T-Helper Cells During HIV Infection.HIV proteins are involved in apoptosis. GP120 attachment to CD4 receptor and CCR5 or CXCR4 can induce the extrinsic pathway in a Fas-dependent manner. GP120 induces Bax expression which activates the intrinsic pathway of apoptosis by the release of cytochrome C (Cyto c) and formation of the apoptosome. Vpr causes cell cycle arrest at the G2 stage. Tat and Nef activate the expression of caspase 8 which changes procaspase 3 to caspase 3 and results in DNA degradation. Tat and Vpr down regulate Bcl2 and BclXL.
Paper: The roles of apoptosis, autophagy and unfolded protein response in arbovirus, influenza virus, and HIV infections. Parvaneh Mehrbod, et al. Virulence. 2019;10(1):376-413. PMC6527025, F7
Pathway figure: Apoptosis Signalling in T-Helper Cells During HIV Infection.HIV proteins are involved in apoptosis
